Enzyme: (2E,6E)-hedycaryol synthase
EC 4.2.3.174
Class: Lyases > Carbon-oxygen lyases > Acting on phosphates
Systematic name: (2E,6E)-farnesyl-diphosphate diphosphate-lyase [cyclizing, (2E,6E)-hedycaryol-forming]

## Reaction
  (2E,6E)-farnesyl diphosphate + H2O = (2E,6E)-hedycaryol + diphosphate

## Reactions in KEGG
  trans,trans-Farnesyl diphosphate + H2O <=> (2E,6E)-Hedycaryol + Diphosphate (R11839)

## Substrates
  (2E,6E)-farnesyl diphosphate; H2O

## Products
  (2E,6E)-hedycaryol; diphosphate

## Comment
  Isolated from the plant Camellia brevistyla. See also EC 4.2.3.187, (2Z,6E)-hedycaryol synthase.

## Orthologs
  (2E,6E)-hedycaryol/valerianol synthase (TPS1, K23724)

## History
  EC 4.2.3.174 created 2017

## References
  Hattan J et al. Identification of a novel hedycaryol synthase gene isolated from Camellia brevistyla flowers and floral scent of Camellia cultivars. Planta 243:959-72 (2016) PMID:26744017
